ITGA5-ITGB3-COL6A3 complex

Organism: Homo sapiens

Subunits
Collagen alpha-3(VI) chain (COL6A3, UniProt P12111). Collagen VI acts as a cell-binding protein.
Integrin alpha-5 (ITGA5, UniProt P08648). Integrin alpha-5/beta-1 is a receptor for fibronectin and fibrinogen. It recognizes the sequence R-G-D in its ligands. In case of HIV-1 infection, the interaction with extracellular viral Tat protein seems to enhance angiogenesis in Kaposi's sarcoma lesions.
Integrin beta-3 (ITGB3, UniProt P05106)